# CREB3
Organism: Homo sapiens
Identifier: O43889
Protein name: Cyclic AMP-responsive element-binding protein 3

Regulation collected from pathway and interaction resources:
HCFC1 (Host cell factor 1) activates CREB3 [ELM, HINT, HPRD, IntAct, LMPID, Lit-BM-17, SIGNOR, SPIKE; PMID 9389645, 9658067, 10871379, 15705566, 33961781, 9271389, 12235138, 12271126, 10629049, 18391022, 23583719, 26186194, 17145710]
AKT3 (RAC-gamma serine/threonine-protein kinase) activates CREB3 [ACSN, KEGG; PMID 10217147, 11463845, 11756412, 16680151, 17646672, 17680028, 19216069, 20214616, 20398329, 20452955, 9829964]
CSNK2A1 (Casein kinase II subunit alpha) inhibits CREB3 [PhosphoSite, SIGNOR; PMID 31941600]
Signalling regulators without a cited paper, each activates CREB3: CAMK1, CAMK1D, CAMK1G, CAMK2A, CAMK2B, CAMK2D, CAMK2G, MAPK11, MAPK12, MAPK13, MAPK14, MAPK3, PRKACA+PRKACB+PRKACG [KEGG-MEDICUS]; CAMK4, MAPK1, RPS6KA4, RPS6KA5 [KEGG, KEGG-MEDICUS]; CCL15, PRKACB, PRKACG, PRKX [Wang]; CRTC2, EPHB2, PRKCA, PRKG1 [KEGG]; PRKACA [KEGG, Wang]
Signalling regulators without a cited paper, each inhibits CREB3: CREM, PPP1CA [KEGG]; GSK3B [KEGG, Wang]
AR (Androgen receptor) regulates transcription of CREB3 [HTRIdb; PMID 20610535]
NFKB1 complex induces transcription of CREB3 [ExTRI, TRRUST; PMID 17296613]
NFKB1 (Nuclear factor NF-kappa-B p105 subunit) induces transcription of CREB3 [TRRUST, DoRothEA confidence D; PMID 17296613]
NFKB1+NFKB2 complex induces transcription of CREB3 [ExTRI, TRRUST; PMID 17296613]
NFKB1+REL complex induces transcription of CREB3 [ExTRI, TRRUST; PMID 17296613]
NFKB1+RELA complex induces transcription of CREB3 [ExTRI, TRRUST; PMID 17296613]
NFKB1+RELB complex induces transcription of CREB3 [ExTRI, TRRUST; PMID 17296613]
NFKB2 complex induces transcription of CREB3 [ExTRI, TRRUST; PMID 17296613]
NFKB2+REL complex induces transcription of CREB3 [ExTRI, TRRUST; PMID 17296613]
NFKB2+RELA complex induces transcription of CREB3 [ExTRI, TRRUST; PMID 17296613]
NFKB2+RELB complex induces transcription of CREB3 [ExTRI, TRRUST; PMID 17296613]
REL complex induces transcription of CREB3 [ExTRI, TRRUST; PMID 17296613]
RELA complex induces transcription of CREB3 [ExTRI, TRRUST; PMID 17296613]
RELA (Transcription factor p65) induces transcription of CREB3 [TRRUST, DoRothEA confidence D; PMID 17296613]
RELA+RELB complex induces transcription of CREB3 [ExTRI, TRRUST; PMID 17296613]
RELB complex induces transcription of CREB3 [ExTRI, TRRUST; PMID 17296613]
REL+RELA complex induces transcription of CREB3 [ExTRI, TRRUST; PMID 17296613]
REL+RELB complex induces transcription of CREB3 [ExTRI, TRRUST; PMID 17296613]
Transcription factors without a cited paper, each regulates transcription of CREB3: EGR1 [KEGG, PAZAR, DoRothEA confidence D]
Phosphorylation at Ser46 by CSNK2A1 [PhosphoSite, SIGNOR; PMID 31941600]
Binding partners, no direction known: ALG3 [HINT, IntAct; PMID 25910212, 29547901, 21516116, 31515488]; APOD [HINT, IntAct; PMID 25910212, 31515488]; APPBP2 [HPRD, SPIKE; PMID 16189514]; AQP2 [KEGG]; ARC [KEGG]; BCL2 [KEGG]; BDNF [KEGG]; BNIP2 [HPRD, SPIKE; PMID 16189514]; C1QL1 [KEGG]; CCR1 [HPRD, InnateDB, Lit-BM-17, SPIKE; PMID 15001559, 17145710]; CDK1 [KEGG]; CDKN1A [KEGG]; CPN1 [KEGG]; CPN2 [KEGG]; CREB1 [ACSN, Wang; PMID 9829964]; CREB3L1 [SPIKE, Wang; PMID 16189514]; CREB3L3 [IntAct, SPIKE, Wang; PMID 20102225, 23661758, 16713569]; CRH [KEGG]; CYP11B1 [KEGG]; CYP17A1 [KEGG]; DDIT3 [IntAct, SPIKE; PMID 20102225, 23661758, 16189514]; DDIT3 [IntAct, SPIKE; PMID 20102225, 23661758, 16189514]; EMD [HINT, HPRD, SPIKE; PMID 25910212, 16189514]; FMO3 [HINT, IntAct; PMID 25910212, 31515488]; FOS [KEGG]; FOSB [KEGG]; GJA1 [HINT, IntAct; PMID 25910212, 31515488]; GYPA [HINT, IntAct; PMID 25910212, 31515488]; INS [KEGG]; JUN [KEGG]
Binding partners, no direction known: LCT [KEGG]; LHFPL5 [HINT, IntAct; PMID 25910212, 31515488]; MALL [HPRD, SPIKE; PMID 16189514, 17145710]; MCL1 [KEGG]; NCEH1 [KEGG]; NFIL3 [HPRD, SPIKE; PMID 12805554, 16189514]; NPY [KEGG]; PDYN [KEGG]; POMC [KEGG]; SLC12A9 [KEGG]; SLC20A1 [KEGG]; STAR [KEGG]; STX8 [HPRD, SPIKE; PMID 16189514]; TG [KEGG]; TNFSF11 [KEGG]; UCP1 [KEGG]; VEGFD [KEGG]; ZNF225 [KEGG]; ZNF516 [KEGG]

Intercellular roles and location: intracellular, transmembrane, transmembrane predicted